Protoporphyrin-IX biosynthesis in Vibrio atlanticus (strain LGP32) (Vibrio splendidus (strain Mel32))

Class: Porphyrin-containing compound metabolism

Sub-pathway: 5-aminolevulinate from L-glutamyl-tRNA(Glu)
Step 1 of 2: Glutamyl-tRNA reductase, gene hemA (VS_0751), UniProt B7VKH2, EC 1.2.1.70
  (S)-4-amino-5-oxopentanoate + tRNA(Glu) + NADP(+) = L-glutamyl-tRNA(Glu) + NADPH + H(+) [RHEA:12344]
  Evidence for the pathway: by sequence model
Step 2 of 2: Glutamate-1-semialdehyde 2,1-aminomutase, gene hemL (VS_2502), UniProt B7VJJ5, EC 5.4.3.8
  (S)-4-amino-5-oxopentanoate = 5-aminolevulinate [RHEA:14265]
  Cofactors: pyridoxal 5'-phosphate
  Location: Cytoplasm
  Evidence for the pathway: by sequence model

Sub-pathway: coproporphyrinogen-III from 5-aminolevulinate
Step 2 of 4: Porphobilinogen deaminase, gene hemC (VS_3052), UniProt B7VMD9, EC 2.5.1.61
  4 porphobilinogen + H2O = hydroxymethylbilane + 4 NH4(+) [RHEA:13185]
  Cofactors: dipyrromethane
  Function: Tetrapolymerization of the monopyrrole PBG into the hydroxymethylbilane pre-uroporphyrinogen in several discrete steps.
  Evidence for the pathway: by sequence model

Sub-pathway: protoporphyrinogen-IX from coproporphyrinogen-III (O2 route)
Step 1 of 1: Oxygen-dependent coproporphyrinogen-III oxidase, gene hemF (VS_3118), UniProt B7VMW3, EC 1.3.3.3
  coproporphyrinogen III + O2 + 2 H(+) = protoporphyrinogen IX + 2 CO2 + 2 H2O [RHEA:18257]
  Cofactors: a divalent metal cation
  Location: Cytoplasm
  Function: Involved in the heme biosynthesis. Catalyzes the aerobic oxidative decarboxylation of propionate groups of rings A and B of coproporphyrinogen-III to yield the vinyl groups in protoporphyrinogen-IX.
  Evidence for the pathway: by sequence model
